MNXR204053: reaction in the MetaNetX namespace

Reaction: PMF (MNXM01) [side 1] + 6-beta-OH-gliclazide-glucuronide (MNXM1560296) [side 1] = PMF (MNXM01) [side 2] + 6-beta-OH-gliclazide-glucuronide (MNXM1560296) [side 2]
Mass and charge balanced. Transport between compartments.

The same reaction in each source database:
- VMH 6BHGLZGLCt2: h [extracellular] + 6-beta-OH-gliclazide-glucuronide [extracellular] => h [cytosol] + 6-beta-OH-gliclazide-glucuronide [cytosol]
- VMH 6BHGLZGLCt2pp: h [periplasm] + 6-beta-OH-gliclazide-glucuronide [periplasm] => h [cytosol] + 6-beta-OH-gliclazide-glucuronide [cytosol]
